Kif4: innate immunity interactions
Curated in InnateDB. Organism: Mus musculus.

- Eed physically associates with Kif4 (physical association). coimmunoprecipitation, stem cell, embryo, PMID 24457600